10-methyl-3-hydroxy-undecanoyl-ACP (cpd11559) in ModelSEED biochemistry

formula C23H43N2O9PRS, charge -1, mass 555.0

Formed in:
- NADPH + H+ + 10-methyl-3-oxo-undecanoyl-ACP <=> NADP + 10-methyl-3-hydroxy-undecanoyl-ACP (rxn05422, EC 1.1.1.0)
Consumed in:
- 10-methyl-3-hydroxy-undecanoyl-ACP <=> H2O + 10-methyl-trans-undec-2-enoyl-ACP (rxn05423, EC 4.2.1.0)